Rp1 (MGI:MGI:1341105)
GO-CAM causal activity model. Organism: Mus musculus.

Annotated activities:
- Rp1 acts causally upstream of or within cellular response to light stimulus (occurs in retina) [mutant phenotype: PMID 21052544]
- Rp1 acts causally upstream of or within retina development in camera-type eye (results in development of retina) [mutant phenotype: PMID 21052544]
- Rp1 acts causally upstream of or within retina morphogenesis in camera-type eye [mutant phenotype: PMID 21052544]
- Rp1 acts causally upstream of or within positive regulation of non-motile cilium assembly (occurs in fibroblast) [direct assay: PMID 21148103]
Other statements:
- Rp1 (located in axoneme (part of photoreceptor cell)) [direct assay: PMID 24833722]
- Rp1 (located in axoneme (part of photoreceptor layer; part of photoreceptor cell)) [direct assay: PMID 20368623]
- Rp1 (located in ciliary tip (part of fibroblast)) [direct assay: PMID 21148103]
- Rp1 (located in cilium) [direct assay: PMID 12651948]
- Rp1 (located in photoreceptor connecting cilium (part of photoreceptor cell)) [direct assay: PMID 11773008]
- Rp1 (located in photoreceptor connecting cilium) [sequence orthology: PMID 11773008]